Proposed biosynthetic pathway of fosfazinomycin A
Use of a Phosphonate Methyltransferase in the Identification of the Fosfazinomycin Biosynthetic Gene Cluster. Jiangtao Gao, et al. Angew Chem Int Ed Engl. ;53(5):1334-1337. PMC3927463, F4

Proposed biosynthetic pathway of fosfazinomycin A. Putative steps are indicated with dashed arrows. FzmFIN are proposed to be involved in formation of the three magenta bonds, whereas the FzmAMNOQR proteins are proposed to be involved in forming and installing the hydrazine core.
